Pathway figure: The gene organization of pha loci on the chromosome 1 of R
Paper: (R/S)-lactate/2-hydroxybutyrate dehydrogenases in and biosynthesis of block copolyesters by Ralstonia eutropha. Shizuru Ishihara, et al. Appl Microbiol Biotechnol. 2023 Sep 29;107(24):NA. PMC10656315, F1

Caption: A The gene organization of pha loci on the chromosome 1 of R. eutropha strains IF001 and IF002, B metabolic pathway for biosynthesis of 2HB-containing PHA in R.eutropha. PhaP1, PHA granule-associated protein (phasin); PhaR, transcriptional regulator for phasin expression; PhaCAR, chimeric PHA synthase consisting of N- and C-terminal regions of PHA synthase from A. caviae and R. eutropha, respectively; PhaA and BktB, β-ketothiolases; PhaB1 and PhaB3, NADPH-dependent acetoacetyl-CoA reductases; LdhACd and HadACd, (R)-2-hydoroxyisocaproate dehydrogenase and (R)-2-hydoroxyisocaproate CoA transferase, respectively, derived from C. difficile (codon-optimized for E. coli); A1380, pyruvate formate-lyase-activating enzyme; A1382, histone deacetylase-family protein; A1436, conserved hypothetical protein; TD, l-threonine dehydratase; Dld, cytochrome-dependent d-lactate dehydrogenase; LutACB, [Fe-S] cluster protein-dependent l-lactate utilization system
